Pathway figure: Adiponectin Regulates Bone Marrow Mesenchymal Stem Cell Niche through a Unique Signal Transduction Pathway - An Approach for Treating Bone Disease in Diabetes
Paper: Adiponectin Regulates Bone Marrow Mesenchymal Stem Cell Niche through a Unique Signal Transduction Pathway - An Approach for Treating Bone Disease in Diabetes. Liming Yu, et al. Stem Cells. ;33(1):240-252. PMC4681406, F7
Candidate Homo sapiens genes, from OCR of the figure and alias matching: ADIPOR1, APPL1, SMAD1, MSC, MMP9, SMAD5

Caption: (A) APN regulates a SDF-1 chemotactic gradient for BMSCs migration from the bone marrow to the circulation by increasing SDF-1 concentration in circulation and decreasing SDF-1 expression in bone marrow after injury. Bone marrow-derived MSCs express CXCR4 receptor and follow the favorable gradient to repair the bone defect. MMP9 expression is increased and facilitates recruitment of MSC to the circulation.(B) Simplified representation of AdipoR1 signal transduction pathway in osteoblastic cells. AdipoR1, CK2, and Smad1/5/8 form an inactive complex in the absence of APN. APN treatment disassembles the complex and releases Smad1/5/8 for phosphorylation and nuclear translocation. Once at the nucleus, pSmad1/5/8 activates SDF-1 expression.
